Relations of Homo sapiens GPR15 in PhosphoSitePlus, through Pathway Commons

GPR15 has its phosphorylation controlled by PRKACA [PMID 28615320]; PRKCA [PMID 28615320].